Possible Homo sapiens genes, matched automatically to the figure's text: ELOVL4, ELOVL3, ELOVL2, ELOVL1

Caption: (A) Schematic in vivo biosynthetic pathway from 18:3n3 and 18:2n6 mediated by ELOVL4 and other ELOVL family proteins. Desaturase and elongation steps are consecutively performed by fatty acid desaturase-1 (FADS1 or Δ5 desaturase), fatty acid desaturase-2 (FADS2 or Δ6 desaturase), and ELOVL1–5. Although some elongases are specific for a single step, others are nonspecific or multi-functional and act at several steps (e.g., human ELOVL5 and murine ELOVL2). A is an adapted reproduction from: . J. Lipid Res. 53:(3) 494–504. doi:10.1194/jlr.M021386. © 2012 by the American Society for Biochemistry and Molecular Biology, Inc. (B) Example of VLC-PUFA esterification in the retina: phosphatidylcholine containing the VLC-PUFA, 34:5n3 and the LC-PUFA, 22:6n3 (DHA) (C) Example of VLC-SFA amidification in the skin: ω-O-acylceramide containing the VLC-SFA, 28:0 ω-O-linked with 18:2n3 (D) Example of VLC-SFA amidification in the brain: sphingomyelin containing the VLC-SFA, 30:0.
Paper: ELOVL4: Very long-chain fatty acids serve an eclectic role in mammalian health and function. Blake R. Hopiavuori, et al. Prog Retin Eye Res. 2019 Mar;69:137-158. PMC6688602, F3
Pathway figure: Schematic in vivo biosynthetic pathway from 18:3n3 and 18:2n6 mediated by ELOVL4 and other ELOVL family proteins
